Paper: Discovering Molecular Targets in Cancer with Multiscale Modeling. Zhihui Wang, et al. Drug Dev Res. ;72(1):45-52. PMC3092304
Text mining of the figure suggests these Homo sapiens genes: EGF, RAF1, PLCG2, ARAF, PRKD3, PRKCG, MAP2K2, PRKCZ, PRKCE, PRKCI, PRKCH, PRKCQ, PRKCD, MAP2K1, BRAF, MAPK3, EGFR, PLCG1, PRKCB, MAPK1, PRKCA
